DhcB, dehydrocarnitine CoA transferase, subunit B (dhcB, PA2000); also called atoA; scoB

Organism: Pseudomonas aeruginosa PAO1
Location: Cytoplasmic
General function: metabolic process, carnitine catabolic process
Specific function: CoA-transferase activity

Reactions:
3-dehydrocarnitine => 3-dehydrocarnitine CoA

Gene Ontology:
Function: CoA-transferase activity
Process: metabolic process; carnitine catabolic process